Ror2: innate immunity interactions
Curated in InnateDB. Organism: Mus musculus.

- Map3k7 interacts with Ror2 (physical association). anti tag coimmunoprecipitation, epithelial cell, embryonic kidney cell line, PMID 18762249; in-gel kinase assay, PMID 18762249
- Map3k7 interacts with Ror2 (physical association; Map3k7 as enzyme, Ror2 as enzyme target). anti tag coimmunoprecipitation, epithelial cell, embryonic kidney cell line, PMID 18762249; in-gel kinase assay, PMID 18762249
- Rarg interacts with Ror2 (physical association; Ror2 dna). chromatin immunoprecipitation assay, embryo, PMID 25251699
- Ror2 interacts with Dazap2 (physical association). anti tag coimmunoprecipitation, epithelial cell, embryonic kidney cell line, PMID 18762249; two hybrid, PMID 18762249
- Zfp322a interacts with Ror2 (physical association; Ror2 dna). chromatin immunoprecipitation array, embryonic stem cell line, PMID 24550733